Reactions and enzymes of one metabolic pathway
1. 3 malonyl-CoA + 4-coumaroyl-CoA = 4 CoA + naringenin chalcone + 3 CO2
   enzyme: acridone synthase (EC 2.3.1.159); chalcone synthase (EC 2.3.1.74) [Arabidopsis thaliana CHS; Bacillus subtilis subsp. subtilis str. 168 bcsA]
   note: multi-step reaction; natural substrates, multi-step reaction
   ids: KEGG R01613; MetaCyc NARINGENIN-CHALCONE-SYNTHASE-RXN; SABIO-RK 1758; BRENDA BR44076
2. 3 malonyl-CoA + 4-coumaroyl-CoA + NADPH + H+ = 4 CoA + isoliquiritigenin + 3 CO2 + NADP+ + H2O
   enzyme: 6'-deoxychalcone synthase (EC 2.3.1.170)
   note: natural substrates
   ids: KEGG R06568; MetaCyc RXN-3142; BRENDA BR48507
3. ATP + 4-coumarate + CoA = AMP + diphosphate + 4-coumaroyl-CoA
   enzyme: 4-coumarate-CoA ligase (EC 6.2.1.12) [Arabidopsis thaliana 4CL1, 4CL2, 4CL3, 4CL4, 4CLL1, 4CLL2, 4CLL3, 4CLL6, 4CLL8]; medium-chain acyl-CoA ligase (EC 6.2.1.2) [Homo sapiens ACSM2A, ACSM2B, ACSF2, ACSL3, ACSL6, ACSM1, ACSM3, ACSM4, ACSM5, ACSM6; Mus musculus Acsf2, Acsl3, Acsl6, Acsm1, Acsm2, Acsm3, Acsm4, Acsm5; Arabidopsis thaliana AAE11, AAE7]; phenylacetate-CoA ligase (EC 6.2.1.30) [Escherichia coli K-12 paaK]
   note: natural substrates
   ids: KEGG R01616; MetaCyc 4-COUMARATE--COA-LIGASE-RXN; SABIO-RK 1761; BRENDA BR63
4. (2S)-naringenin + 2-oxoglutarate + O2 = (2R,3R)-dihydrokaempferol + succinate + CO2
   enzyme: flavanone 3-dioxygenase (EC 1.14.11.9) [Arabidopsis thaliana F3H, FLS1]
   note: flavanone 3beta-hydroxylase; natural substrates
   ids: KEGG R02444; MetaCyc NARINGENIN-3-DIOXYGENASE-RXN; BRENDA BS288657,BS402787
5. naringenin chalcone = naringenin
   enzyme: chalcone isomerase (EC 5.5.1.6) [Arabidopsis thaliana CHI1, CHI2, CHI3]
   note: chalcone isomerase; natural substrates
   ids: KEGG R02446; MetaCyc APIGNAR-RXN; SABIO-RK 2380; BRENDA BS380128
Gene names in square brackets are Swiss-Prot proteins with that EC number.

Pathway: flavonoid biosynthesis (MetaCyc pathway; reactions matched in BKMS-react)